Map: NLR signaling
KEGG network variation map nt06521, Homo sapiens
Category: Pathway view; Immune system

## Members
  NOD-NFKB signaling pathway (N00940): (NOD1,NOD2) -> RIPK2 -> IKK -> NFKBIA -> NFKB
  Shigella IpaH9.8 to NOD-NFKB signaling pathway (N00941): (IpaH9.8+TNIP1) -| IKBKG
  Salmonella SopE/E2 to NOD-NFKB signaling pathway (N01112): SopE/E2 -> CDC42 -> NOD1 -> RIPK2 -> IKK -> NFKBIA -> NFKB
  NLRP1 inflammasome signaling pathway (N01567): (NLRP1+PYCARD) -> CASP1 -> (IL1B,IL18)
  NLRP3 inflammasome signaling pathway (N00742): (NLRP3+PYCARD) -> CASP1 -> (IL1B,IL18,IL33)
  IAV NS1 to NLRP3 inflammasome signaling pathway (N00743): NS1 -| (NLRP3+PYCARD)
  Yersinia YopK to NLRP3 Inflammasome signaling pathway (N00864): YopK -| (NLRP3+PYCARD)
  Escherichia NleA to NLRP3 inflammasome signaling pathway (N00933): NleA -| (NLRP3+PYCARD)
  Shigella IpaH7.8 to NLRP3 Inflammasome signaling pathway (N00948): IpaH7.8 -| GLMN -| (NLRP3+PYCARD) -> CASP1 -> IL1B
  Salmonella SopE to Inflammasome signaling pathway (N01127): SopE -> RAC1 -> CASP1 -> (IL1B,IL18)
  Salmonella SipB to Inflammasome signaling pathway (N01126): SipB -> CASP1 -> (IL1B,IL18)
  Yersinia YopM to NLRP3 Inflammasome signaling pathway (N00863): YopM -| CASP1
  Regulation of NLRP3 inflammasome signaling pathway, NLRP3 inhibition (N01568): (CARD8,GPSM3,IRGM,NO) -| (NLRP3+PYCARD)
  NALP12 inflammasome signaling pathway (N01569): (NLRP12+PYCARD) -> CASP1 -> (IL1B,IL18)
  NLRC4 inflammasome signaling pathway (N00867): (NLRC4+PYCARD) -> CASP1 -> (IL1B,IL18)
  Yersinia YopK to NLRC4 Inflammasome signaling pathway (N00865): YopK -| (NLRC4+PYCARD)
  Shigella IpaB to NLRC4 Inflammasome signaling pathway (N00949): IpaB -> K+ -> (NLRC4+PYCARD) -> CASP1 -> IL1B
  Pyrin inflammasome signaling pathway (N00868): (MEFV+PYCARD) -> CASP1 -> (IL1B,IL18)
  Regulation of Pyrin inflammasome signaling pathway, PSTPIP1 (N01570): PSTPIP1 -> MEFV
  Yersinia YopM to Pyrin Inflammasome signaling pathway (N00866): YopM -> (PKN1,PKN2) -| (MEFV+PYCARD)
  Non-canonical inflammasome signaling pathway (N00934): LPS -> CASP4/5 -> (NLRP3+PYCARD+CASP1) -> (IL1B,IL18)
  Escherichia NleF to non-canonical inflammasome signaling pathway (N00935): NleF -| CASP4
  Oligoadenylate synthetase (OAS)/RNase L pathway (N00515): OAS -> 2-5A -> RNASEL
  HCV NS5A to oligoadenylate synthetase (OAS)/RNase L pathway (N00273): NS5A -| OAS
  HSV US11 to oligoadenylate synthetase (OAS)/RNase L pathway (N00574): US11 -| OAS
  IAV NS1 to oligoadenylate synthetase (OAS)/RNase L pathway (N00724): NS1 -| OAS

## Cross-references
  PATH: hsa04621
